A KEGG ortholog group

Name of this ortholog: 1,4-alpha-glucan 6-alpha-glucosyltransferase
KEGG ortholog K28819
Symbol: ctsZ
EC: 2.4.1.24
